Pathway figure: Schematic diagram of p70S6K-induced EMT in the acquired resistance of erlotinib in NSCLC
Paper: p70S6K Promotes Acquired Resistance of Erlotinib Through Induction of Epithelial-Mesenchymal Transition in Non-Small Cell Lung Carcinoma. Min Li, et al. Onco Targets Ther. 2020;13:5257-5270. PMC7295111, F8

Caption: A schematic diagram of p70S6K-induced EMT in the acquired resistance of erlotinib in NSCLC. p70S6K, a downstream molecule of mTORC1 signaling, facilitates global protein synthesis. p70S6K played a simulative role in EMT as well as the acquired resistance of erlotinib in NSCLCs. GSK3β promoted the degradation of mTOR, raptor and p70S6K. The decreased expression of GSK3β in HCC827-ER cells could lead to the enhancement of mTORC1-p70S6K signaling pathway, which further stimulated EMT and erlotinib resistance.
